Pathway: molybdopterin biosynthesis
Organism: Pyrococcus abyssi (strain GE5 / Orsay)

Class: Cofactor biosynthesis

Member: Probable GTP 3',8-cyclase, gene moaA (PYRAB01120), UniProt Q9V2G2, EC 4.1.99.22
  GTP + AH2 + S-adenosyl-L-methionine = (8S)-3',8-cyclo-7,8-dihydroguanosine 5'-triphosphate + 5'-deoxyadenosine + L-methionine + A + H(+) [RHEA:49576]
  Cofactors: [4Fe-4S] cluster
  Evidence for the pathway: by sequence model
Member: Probable cyclic pyranopterin monophosphate synthase, gene moaC (PYRAB03700), UniProt Q9V1Q7, EC 4.6.1.17
  (8S)-3',8-cyclo-7,8-dihydroguanosine 5'-triphosphate = cyclic pyranopterin phosphate + diphosphate [RHEA:49580]
  Function: Catalyzes the conversion of (8S)-3',8-cyclo-7,8-dihydroguanosine 5'-triphosphate to cyclic pyranopterin monophosphate (cPMP).
  Evidence for the pathway: by sequence model
Member: Molybdopterin synthase catalytic subunit, gene moaE (PYRAB01670), UniProt Q9V2A7, EC 2.8.1.12
  2 [molybdopterin-synthase sulfur-carrier protein]-C-terminal-Gly-aminoethanethioate + cyclic pyranopterin phosphate + H2O = molybdopterin + 2 [molybdopterin-synthase sulfur-carrier protein]-C-terminal Gly-Gly + 2 H(+) [RHEA:26333]
